STUB1 (STIP1 homology and U-box containing protein 1, E3 ubiquitin protein ligase)
Signalling relations curated in SPIKE. Organism: Homo sapiens.

- Member of: HSC70-BAG2-STUB1 (complex)
- Upstream: BAG2 activates (+) STUB1 by physical interaction [Dai 2005, PMID 16169850]
- Upstream: ATM regulates (effect not stated) STUB1 by phosphorylation [Matsuoka 2007, PMID 17525332]
- Downstream: STUB1 inhibits (-) MKKS by ubiquitination [Hirayama 2008, PMID 18094050]
- Downstream: STUB1 inhibits (-) LIG3 by ubiquitination [Parsons 2008, PMID 18313385]
- Downstream: STUB1 inhibits (-) XRCC1 by ubiquitination [Parsons 2008, PMID 18313385]
- Downstream: STUB1 inhibits (-) POLB by ubiquitination [Parsons 2008, PMID 18313385]
- Interacts with: MAP4K4 [PMID 14743216]; UBE2Q1 [PMID 16275660]; MPP1 (IP) [PMID 16169070]; DDX5 (Y2H) [PMID 16169070]; DNAJB1 (IP) [PMID 16189514]; UBE2D1 (IP) [PMID 16169850, 16189514]; HSPA1A (IP) [PMID 16275660, 16713569]; BAG1 (IP) [PMID 16189514]; TRAF2 [PMID 14743216]; AR [PMID 16725394]; MAP3K3 [PMID 14743216]; MAP3K14 (IP) [PMID 14743216]; NFKB1 (IP) [PMID 14743216]; HSPA8 (IP) [PMID 16169850, 16189514, 16275660]; BAG2 (IP) [PMID 16169850]; FXR2 (IP) [PMID 16713569]; HSP90AA1 (IP) [PMID 15215316, 16189514, 16275660]; MAPT [PMID 16275660]; ATCAY [PMID 16275660]; KHDRBS1 (IP) [PMID 16169070]